(S)-scoulerine 9-O-methyltransferase
KEGG ortholog K13397
Symbol: SMT
EC: 2.1.1.117

Reactions catalysed
S-Adenosyl-L-methionine + (S)-Scoulerine <=> S-Adenosyl-L-homocysteine + Isocorypalmine (R03835)

Pathways
Isoquinoline alkaloid biosynthesis (map00950)
Metabolic pathways (map01100)
Biosynthesis of secondary metabolites (map01110)

Modules
Noscapine biosynthesis, (S)-reticuline => noscapine (M00946)

Functional classification
Enzymes > 2. Transferases > 2.1  Transferring one-carbon groups > 2.1.1  Methyltransferases > 2.1.1.117  (S)-scoulerine 9-O-methyltransferase

Cross-references
GO: 0030777

References
Takeshita N et al. Molecular cloning and characterization of S-adenosyl-L-methionine:scoulerine-9-O-methyltransferase from cultured cells of Coptis japonica. Plant Cell Physiol 36:29-36 (1995) PMID:7719631
